Pathway figure: Phosphatidylcholine-Derived Lipid Mediators: The Crosstalk Between Cancer Cells and Immune Cells
Paper: Phosphatidylcholine-Derived Lipid Mediators: The Crosstalk Between Cancer Cells and Immune Cells. Renata de Freitas Saito, et al. Front Immunol. 2022;13:768606. PMC8889569, F2
Possible Homo sapiens genes, matched automatically to the figure's text: LPCAT3, LPCAT1, MBOAT2, PLA2G1B, PLA2G2A, PLA2G6, PLA2G3, PLA2G5, PLA2G7, PLA2G10, PLA2G12A, PLA2G12B, PLA2G2C, PLA2G2D, PLA2G2E, PLA2G2F, PLA2G4A, PLA2G4C, PLA2G4D, FLVCR2, CCT2, CCT3, CCT4, CCT5, CCT6A, CCT6B, CCT7, CCT8, TCP1, CHPT1, DHDDS, CPT2

Caption: A simplified scheme of the phosphatidylcholine (PtdCho) cycle, highlighting the enzymes involved in PtdCho synthesis (Kennedy pathway) and catabolism (A). Representative structure of PtdCho consisted of a choline head group and a phosphate group (polar head group) linked to two fatty acid chains by a glycerol moiety (B). ChoK, choline kinase; CCT, CTP:phosphocholine cytidylyltransferase; CPT, CDP-choline cholinetransferase; LPCAT, lysophosphatidylcholine acyltransferase; PLA2, phospholipase A2; PC-PLC, phosphatidylcholine-specific phospholipase C; PC-PLD, phosphatidylcholine-specific phospholipase D; lyso-PLA, lysophospholipase; GPC-PDE, glycerophosphocholine phosphodiesterase. Created with BioRender.com.
